Possible Homo sapiens genes, matched automatically to the figure's text: GSK3B, CTNNB1, SMAD3

Caption: Possible antifibrotic mechanism of exogenous hydrogen sulfide in diabetic cardiomyocytes. H2S, hydrogen sulfide; TGF-β1, transforming growth factor-β1; R, receptor; GSK-3β, glycogen synthase kinase-3β; APC, adenomatous polyposis coli; p-, phosphorylated; Smad3, SMAD family member 3; P, phosphate; TCF/LEF, T-cell factor/lymphoid enhancer factor; WISP-1, Wnt1-inducible signaling pathway protein-1; MMP, matrix metalloproteinase; TIMP, tissue inhibitor of metalloproteinase.
Paper: Exogenous H2S mitigates myocardial fibrosis in diabetic rats through suppression of the canonical Wnt pathway. Rui Yang, et al. Int J Mol Med. 2019 Aug;44(2):549-558. PMC6605697, Figure 7
Pathway figure: Possible antifibrotic mechanism of exogenous hydrogen sulfide in diabetic cardiomyocytes
